Adrenal Gland Neoplasms
Organism: Homo sapiens
Source: DisGeNet, disease

Members (11):
- CDC42, CDKN2A, CTNNB1, GNAS, GNRH1, GNRHR, PRKACA, PTGS2, RB1, TP53, TSHR